Regulon: T-box(Thr) regulon
Species: Bacillus licheniformis DSM 13
Database: RegPrecise 3
Biological process: Amino acid metabolism
Effector: Thr-tRNA
Regulator family: RF00230
Regulog: T-box(Thr) - Bacillales
Regulator type: RNA regulatory element
Size: 2 genes in 2 operons
Method: comparative genomics reconstruction; positions are relative to the first gene's start codon

Regulated operons:
Operon thrZ
  Element: TAAAGGTTGTGAAAG... at -322 (score 100.1)
  thrZ (BLi00234): Threonyl-tRNA synthetase (EC 6.1.1.3)
Operon thrS
  Element: ATATCATGTATTGAT... at -301 (score 82.7)
  thrS (BLi03043): Threonyl-tRNA synthetase (EC 6.1.1.3)
